Compound: Ginkgolide A
KEGG compound C07601

[Properties]
  Formula: C20H24O9
  Exact mass: 408.1420
  Mol weight: 408.40

[Reactions]
  Levopimaradiene <=> Ginkgolide A (R08402)

[Pathways]
  Diterpenoid biosynthesis (map00904)
  Biosynthesis of terpenoids and steroids (map01062)
  Biosynthesis of secondary metabolites (map01110)

[Classification]
  Lipids > PR  Prenol lipids > PR01 Isoprenoids > PR0104 C20 isoprenoids (diterpenes) > PR010454 Ginkgolides and Bilobalides
  Phytochemical compounds > Terpenoids > Diterpenoids (C20) > Ginkgolides

[Cross-references]
  CAS: 15291-75-5
  PubChem: 9803
  ChEBI: 181554 5355
  LIPIDMAPS: LMPR0104540001
  KNApSAcK: C00003429
  NIKKAJI: J37.103C
